Reactions of a pathway with the enzymes measured for them
1. Sedoheptulose 1,7-bisphosphate <-> Glycerone phosphate + D-Erythrose 4-phosphate
   fructose-bisphosphate aldolase (EC 4.1.2.13): Cyanophora paradoxa; Ricinus communis; Saccharomyces cerevisiae; Spinacia oleracea; Synechocystis sp.; Vigna radiata
2. H2O + Sedoheptulose 1,7-bisphosphate <-> Phosphate + Sedoheptulose 7-phosphate
   sedoheptulose-bisphosphatase (EC 3.1.3.37): Spinacia oleracea O20252; Synechococcus elongatus Synpcc7942_0505 (Q31QY2); Triticum aestivum P46285
   inhibitors (-): Ca2+; Fructose 2,6-bisphosphate
   cofactors: Mg2+
3. D-Glyceraldehyde 3-phosphate + D-Sedoheptulose 7-phosphate <-> D-Ribose 5-phosphate + D-Xylulose 5-phosphate
   transketolase (EC 2.2.1.1): Escherichia coli tktA (P27302); Homo sapiens TKT (P29401), TKTL1 (P51854); Mycobacterium tuberculosis tkt (P9WG25); Rattus norvegicus Tkt (P50137)
   inhibitors (-): D-Arabinose 5-phosphate
   cofactors: Mg2+; Thiamine diphosphate
4. D-Sedoheptulose 7-phosphate + Glyceraldehyde 3-phosphate <-> D-Ribose 5-phosphate + D-Xylulose 5-phosphate
   transketolase (EC 2.2.1.1): Escherichia coli tktA (P27302); Spinacia oleracea O20250
5. NAD+ + L-Malate <-> NADH + H+ + Oxaloacetate
   malate dehydrogenase (EC 1.1.1.37): Aquaspirillum arcticum mdh (Q9ZF99); Bos taurus MDH2 (Q32LG3); Comamonas testosteroni; Corynebacterium glutamicum mdh (Q8NN33); Cryptococcus neoformans; Echinococcus granulosus; Escherichia coli mdh (P61889); Helicobacter pylori; Homo sapiens MDH1 (P40925); Methanocaldococcus jannaschii comC (Q58820), mdh (Q60176); Methanospirillum hungatei Mhun_1155 (Q2FPC3); Methanothermobacter thermautotrophicus; Methanothermus fervidus mdh (P16142); Mycobacterium bovis mdh (A1KI28); Mycobacterium tuberculosis mdh (P9WK13); Pisum sativum; Plasmodium falciparum Q6VVP7; Saccharomyces cerevisiae MDH2 (P22133); Schistosoma mansoni P37227; Sphyraena idiastes cMDH-S (Q90YZ9); Spinacia oleracea; Sus scrofa MDH2 (P00346), MDH1 (P11708); Talaromyces emersonii mdh1 (Q8TG27), mdh1 (Q8X1C8); Thermosulfidibacter takaii mdh (A0A0S3QTC6); Thermus thermophilus mdh (P10584); Triticum aestivum Q6XEB8; Zea mays
   malate dehydrogenase (NADP+) (EC 1.1.1.82): Escherichia coli; Zea mays P15719
   malate dehydrogenase [NAD(P)+] (EC 1.1.1.299): Methanothermobacter thermautotrophicus mdh (D9PVI7)
   L-lactate dehydrogenase (EC 1.1.1.27): Geobacillus stearothermophilus; Homo sapiens
   inhibitors (-): 2-Oxoglutarate; ADP; Gossypol; Heparin; Hycanthone; Malate
6. NAD+ + L-Malate <-> Pyruvate + NADH + H+ + CO2
   malate dehydrogenase (oxaloacetate-decarboxylating) (EC 1.1.1.38): Ascaris suum P27443; Escherichia coli maeA (P26616); Homo sapiens ME2 (P23368)
   malate dehydrogenase (decarboxylating) (EC 1.1.1.39): Ascaris suum; Homo sapiens ME2 (P23368); Lactobacillus plantarum; Lipomyces starkeyi; Pisum sativum; Solanum tuberosum P37221, P37225; Zea mays
   malate dehydrogenase (oxaloacetate-decarboxylating) (NADP+) (EC 1.1.1.40): Arabidopsis thaliana NADP-ME1 (O82191), NADP-ME4 (Q9CA83), NADP-ME2 (Q9LYG3), NADP-ME3 (Q9XGZ0); Homo sapiens ME1 (P48163), ME3 (Q16798); Sulfolobus solfataricus; Zea mays MOD1 (P16243)
   activators (+): Coenzyme A; Fumarate; Mg2+; Mn2+
   inhibitors (-): ATP
   cofactors: Mg2+; Mn2+; MnCl2
7. NADP+ + L-Malate <-> Pyruvate + H+ + NADPH + CO2
   malate dehydrogenase (oxaloacetate-decarboxylating) (NADP+) (EC 1.1.1.40): Amaranthus retroflexus; Amaranthus tricolor; Anas platyrhynchos ME1 (P28227); Arabidopsis thaliana NADP-ME1 (O82191), NADP-ME4 (Q9CA83), NADP-ME2 (Q9LYG3), NADP-ME3 (Q9XGZ0); Columba livia ME1 (P40927); Digitaria sanguinalis; Eleusine indica; Escherichia coli maeB (P76558); Homo sapiens ME2 (P23368), ME1 (P48163), ME3 (Q16798); Miscanthus sinensis; Nicotiana tabacum; Oryza sativa ME6 (P43279); Portulaca oleracea; Rattus norvegicus Me2 (D3ZJH9); Ricinus communis; Saccharum officinarum; Sedum spectabile; Setaria viridis; Sorghum bicolor; Sulfolobus solfataricus; Zea mays MOD1 (P16243)
   malate dehydrogenase (oxaloacetate-decarboxylating) (EC 1.1.1.38): Escherichia coli maeA (P26616); Homo sapiens ME2 (P23368)
   malate dehydrogenase (decarboxylating) (EC 1.1.1.39): Homo sapiens; Lipomyces starkeyi; Solanum tuberosum P37221, P37225
   isocitrate dehydrogenase (NADP+) (EC 1.1.1.42): Escherichia coli icd (P08200)
   activators (+): Fumarate; Mg2+; Mn2+
   inhibitors (-): 2-Oxoglutarate; AMP; ATP; Adenosine 2'-phosphate; Ba2+; Be2+; Ca2+; Cd2+; Co2+; Cu2+; Hg2+; Ni2+; Oxaloacetate; Strontium; Zn2+
   cofactors: Ammonium sulfate; Cd2+; Co2+; Mg2+; Mn2+
8. NADP+ + L-Malate <-> H+ + NADPH + Oxaloacetate
   malate dehydrogenase (NADP+) (EC 1.1.1.82): Glycine max P07591, P09856; Methanocaldococcus jannaschii comC (Q58820), mdh (Q60176); Methanothermus fervidus mdh (P16142); Pisum sativum P21528; Sorghum bicolor; Spinacia oleracea P07591, P09856, MDH (P52426); Zea mays P15719
   malate dehydrogenase [NAD(P)+] (EC 1.1.1.299): Methanothermobacter thermautotrophicus mdh (D9PVI7)
   malate dehydrogenase (EC 1.1.1.37): Corynebacterium glutamicum mdh (Q8NN33); Thermus thermophilus
   activators (+): Reduced thioredoxin
9. Pyruvate + NTP <-> Phosphoenolpyruvate + NDP
10. L-Alanine + 2-Oxoglutarate <-> Pyruvate + L-Glutamate
   tyrosine transaminase (EC 2.6.1.5): Trypanosoma cruzi P33447
   alanine transaminase (EC 2.6.1.2): Arabidopsis thaliana DAP (Q93ZN9), GGAT1 (Q9LR30), GGAT2 (Q9S7E9), ALD1 (Q9ZQI7); Escherichia coli alaA (P0A959), alaC (P77434); Hordeum vulgare P52894; Mustela vison; Panicum miliaceum P34106; Pyrococcus furiosus aat (Q9P9M8); Rattus norvegicus Gpt (P25409); Solanum lycopersicum; Sus scrofa GPT (P13191); Trypanosoma cruzi P33447
   aspartate transaminase (EC 2.6.1.1): Methanococcus aeolicus
   activators (+): Pyridoxal phosphate
   inhibitors (-): Aminooxyacetate
   cofactors: Pyridoxal phosphate
11. L-Aspartate + 2-Oxoglutarate <-> L-Glutamate + Oxaloacetate
   aspartate transaminase (EC 2.6.1.1): Arabidopsis thaliana ASP5 (P46248), ASP1 (P46643), ASP3 (P46644), ASP2 (P46645), PAT (Q9SIE1); Avena sativa; Bacillus brevis; Bacillus sp. P23034; Escherichia coli aspC (P00509); Homo sapiens GOT1 (P17174); Lupinus albus; Megathyrsus maximus; Methanococcus aeolicus; Mustela vison; Panicum miliaceum pcAAT2 (Q42391), Q42425, pmAAT1 (Q43057), pmAAT3 (Q43305); Petunia hybrida PPA-AT (E9L7A5); Pinus pinaster AAT (Q5F4K8); Rattus norvegicus Got2 (P00507), Got1 (P13221); Rattus rattus Got2 (P00507), Got1 (P13221); Rhizobium meliloti aatB (Q06191); Sus scrofa; Thermus thermophilus aspC (Q56232)
   tyrosine transaminase (EC 2.6.1.5): Trypanosoma cruzi P33447
   aromatic-amino-acid transaminase (EC 2.6.1.57): Bacillus brevis
   branched-chain-amino-acid transaminase (EC 2.6.1.42): Bacillus brevis
   4-aminobutyrate transaminase (EC 2.6.1.19): Escherichia coli gabT (P22256), puuE (P50457)
   2-aminoadipate transaminase (EC 2.6.1.39): Thermus thermophilus lysN (Q72LL6)
   activators (+): L-Glutamine; cis-Aconitate; trans-Aconitate
   inhibitors (-): Fumarate; Glutarate; Isocitrate; L-2-Amino-5-methoxy-5-oxopentanoic acid; L-Cysteate; L-Glutamine; Malate; Maleate; Succinate; trans-Aconitate
   cofactors: Pyridoxal phosphate
12. H2O + D-Fructose 1,6-bisphosphate <-> Phosphate + D-Fructose 6-phosphate
   fructose-bisphosphatase (EC 3.1.3.11): Bacillus subtilis fbp (Q45597); Blastocladiella emersonii; Bos taurus FBP2 (Q2KJJ9), FBP1 (Q3SZB7); Escherichia coli fbp (P0A993); Homo sapiens FBP2 (O00757), FBP1 (P09467); Malus domestica; Oncorhynchus mykiss Q90Z73; Oryctolagus cuniculus FBP1 (P00637), FBP2 (Q9N0J6); Pisum sativum Q8RW99; Rattus norvegicus Fbp1 (P19112), Fbp2 (Q9Z1N1); Ricinus communis; Salmo salar; Spinacia oleracea P14766, P22418; Sus scrofa FBP1 (P00636)
   3'(2'),5'-bisphosphate nucleotidase (EC 3.1.3.7): Mycobacterium tuberculosis cysQ (P9WKJ1)
   activators (+): 1,4-Dithiothreitol; Hg2+; Mg2+; Mn2+; Phosphenolpyruvate; Phosphoenolpyruvate
   inhibitors (-): ADP; AMP; Ca2+; Cd2+; D-Fructose 2,6-bisphosphate; Fructose 2,6-bisphosphate; Trinitrophenyl-AMP; UDP; beta-D-Fructose 2,6-bisphosphate
   cofactors: Mg2+
13. D-Fructose 1,6-bisphosphate <-> D-Glyceraldehyde 3-phosphate + Glycerone phosphate
   fructose-bisphosphate aldolase (EC 4.1.2.13): Anoxybacillus gonensis fba (A1YZ23); Arabidopsis thaliana FBA6 (Q9SJQ9); Bacillus methanolicus fbaP (I3DTM2), fbaC (I3EBM6); Bacillus subtilis fbaA (P13243); Bos taurus; Bubalus bubalis; Ceratitis capitata; Chara foetida; Cyanophora paradoxa; Cyprinus carpio; Drosophila melanogaster; Edwardsiella ictaluri fba (O52402); Entamoeba histolytica EHI_098570 (C4LXD7); Escherichia coli fbaA (P0AB71), kbaY (P0AB74); Euglena gracilis alp (Q42728), alc (Q42729); Galdieria sulphuraria; Giardia lamblia fba (O97447); Halothece sp. PCC 7418 K9YER0; Helix pomatia; Homo sapiens ALDOA (P04075), ALDOB (P05062), ALDOC (P09972); Lactococcus lactis subsp. cremoris fbaA (A2RN46); Lactococcus lactis subsp. lactis; Lampetra japonica P53445, P53446; Leishmania mexicana ald (Q9U5N6); Magnaporthe grisea 70-15 MGG_00223 (G4NDL4); Methanocaldococcus jannaschii aroA' (Q57843); Micrococcus aerogenes; Mus musculus Aldoc (P05063), Aldoa (P05064); Mycobacterium tuberculosis fba (P9WQA3); Oryctolagus cuniculus ALDOA (P00883), ALDOB (P79226); Pagrus major; Pisum sativum P46256, P46257, Q01516, Q01517; Plasmodium falciparum FBPA (P14223); Pyrococcus furiosus fba (P58314); Rattus norvegicus Aldoa (P05065), Aldoc (P09117); Ricinus communis; Saccharomyces cerevisiae FBA1 (P14540); Scomber japonicus; Spermophilus lateralis; Spinacia oleracea P16096, P29356; Staphylococcus aureus; Sulfolobus solfataricus fbp (Q980K6); Sus scrofa; Synechocystis sp.; Thermococcus kodakaraensis fba (Q8J308); Thermoproteus tenax fba (P58315); Thermus aquaticus fba (Q9RHA2); Triticum aestivum ald (Q8VWM9); Trypanosoma brucei ALD (P07752), Tb10.70.1370 (Q38B42); Ustilago maydis; Vigna radiata; Zea mays P08440
   tagatose-bisphosphate aldolase (EC 4.1.2.40): Escherichia coli Q1R438; Lactococcus lactis subsp. cremoris Q02VC1
   activators (+): Citrate; Co2+; Mg2+
   inhibitors (-): 1-Hydroxy-2-naphthaldehyde 6-phosphate; 2,5-Anhydro-D-glucitol 1,6-bisphosphate; ADP; AMP; ATP; Ca2+; D-Fructose 2,6-bisphosphate; D-Tagatose 1,6-bisphosphate; Diphosphate; Erythrose-4-phosphate; Ethylenediaminetetraacetic acid; Magnesium chloride; Naphthyl 2,6-bisphosphate; Oxidized glutathione; Phosphate; Phosphoglycoloamidoxime; Phosphoglycolohydrazide; Phosphoglycolohydroxamate; Phosphoglycolosulfamate
   cofactors: Co2+; Zn2+
14. ATP + Sedoheptulose <-> ADP + Sedoheptulose 7-phosphate
   sedoheptulokinase (EC 2.7.1.14): Mus musculus Shpk (Q9D5J6)
15. D-Glyceraldehyde 3-phosphate + Sedoheptulose 7-phosphate <-> D-Ribose 5-phosphate + D-Xylulose 5-phosphate
   transketolase (EC 2.2.1.1): Homo sapiens TKT (P29401); Rhodobacter sphaeroides; Saccharomyces cerevisiae TKL1 (P23254), TKL2 (P33315)
   (EC -): Zea mays
   cofactors: Thiamine diphosphate
16. D-Ribose 5-phosphate <-> D-Ribulose 5-phosphate
   glucose-6-phosphate isomerase (EC 5.3.1.9): Lactobacillus casei
   ribose-5-phosphate isomerase (EC 5.3.1.6): Escherichia coli rpiA (P0A7Z0), rpiB (P37351); Mycobacterium tuberculosis rpiB (P9WKD7); Saccharomyces cerevisiae RKI1 (Q12189); Spinacia oleracea Q8RU73
   activators (+): Ethylamine
   inhibitors (-): 3-Phospho-D-glycerate; 4-Phospho-D-erythronate; Arabinose 5-phosphate; D-5-Phosphoribonic acid; D-Allose 6-phosphate; D-Arabinose 5-phosphate; D-Erythronic acid; D-Erythrose 4-phosphate; D-Psicose 6-phosphate; D-Xylulose 5-phosphate; Erythrose-4-phosphate; Fructose 6-phosphate; Malonate; Phosphate
17. Phosphate + D-Xylulose 5-phosphate <-> D-Glyceraldehyde 3-phosphate + H2O + Acetyl phosphate
   fructose-6-phosphate phosphoketolase (EC 4.1.2.22): Lactobacillus plantarum lp_3551 (Q88S87)
18. Phosphate + Oxaloacetate <-> Phosphoenolpyruvate + H2O + CO2
   phosphoenolpyruvate carboxylase (EC 4.1.1.31): Acholeplasma laidlawii; Arabidopsis thaliana PPC1 (Q9MAH0); Brassica napus C7DY59; Cucumis sativus; Escherichia coli ppc (P00864); Flaveria pringlei PPCA1 (Q01647); Flaveria trinervia PPCA (P30694), PPCC (Q9FV65), PPCB (Q9FV66); Methanothermobacter thermautotrophicus ppcA (O27026); Methanothermus sociabilis; Ricinus communis; Sorghum bicolor P15804, PEPC (P29195); Triticum aestivum; Zea mays PEP1 (P04711), PEP4 (P51059), Ppc1C (Q9SAZ6)
   activators (+): Acetyl-CoA; D-Glucose 6-phosphate; Fructose 6-phosphate; Glucose 6-phosphate; Glycerol 3-phosphate; Glycine; Mg2+
   inhibitors (-): 1-Hydroxycyclopropane carboxylic acid; Aspartate; Glutamate; Isocitrate; L-Aspartate; L-Glutamate; L-Malate; L-Phospholactate; Malate; Quercetin; Rutin; Succinate
   cofactors: Mg2+; Mn2+
19. ATP + Oxaloacetate <-> Phosphoenolpyruvate + ADP + CO2
   phosphoenolpyruvate carboxykinase (ATP) (EC 4.1.1.49): Anaerobiospirillum succiniciproducens pckA (O09460); Escherichia coli pckA (P22259); Saccharomyces cerevisiae PCK1 (P10963); Trypanosoma cruzi PEPCK (P51058)
   activators (+): Ca2+
   inhibitors (-): 3-Mercaptopicolinic acid
   cofactors: Mg2+; Mn2+
20. Pyruvate + ATP <-> Phosphoenolpyruvate + ADP
   pyruvate kinase (EC 2.7.1.40): Amycolatopsis methanolica A0A076MW80; Arabidopsis thaliana PKP3 (Q93Z53), PKP2 (Q9FLW9), PKP1 (Q9LIK0); Bos taurus PKM (B3IVN4), PKLR (Q1JPG7); Brassica napus; Canis familiaris; Chlamydia trachomatis pyk (B0B7Q0); Columba livia; Coprinopsis lagopus; Corynebacterium glutamicum pyk (Q46078); Cupriavidus necator; Escherichia coli pykF (P0AD61); Homo sapiens PKM (P14618), PKLR (P30613); Lactococcus lactis subsp. cremoris pyk (A2RKA3); Lactococcus lactis subsp. lactis pyk (Q07637); Mucor rouxii; Mus musculus Pkm (P52480), Pklr (P53657); Mustela vison; Oryctolagus cuniculus PKM (P11974); Plasmodium falciparum; Rattus norvegicus Pklr (B1WBN9), Pkm (P11980), Pklr (P12928); Ricinus communis Q43117; Saccharomyces cerevisiae CDC19 (P00549), PCK1 (P10963), PYK2 (P52489); Saccharomyces pastorianus; Schistosoma mansoni; Spinacia oleracea; Streptococcus mutans; Streptococcus sanguis; Synechococcus elongatus; Toxoplasma gondii; Trachemys scripta; Trichomonas vaginalis TVAG_015950 (A2DP65), TVAG_373720 (A2FQR3); Trypanosoma brucei PYK1 (P30615), PYK2 (P30616); Trypanosoma cruzi; Ustilago maydis UMAG_00157 (A0A0D1E735); Zapus hudsonius; Zymomonas mobilis ZMO0152 (Q5NR78)
   activators (+): 2,3-Bisphosphoglycerate; 2-(2-Cyanoethenyl)-3-(1-pyrrolyl)-4,6-dimethylthieno[2,3-b]pyridine; 2-Deoxy-D-glucose 6-phosphate; 2-Deoxy-D-ribose 5-phosphate; 2-Hydroxy-5-(pyrimidine-4-yl)-6-[4-(trifluoromethyl)phenyl]-3-pyridinecarbonitrile; 5-Phospho-alpha-D-ribose 1-diphosphate; 6-Phosphogluconate; AMP; Aspartate; Citrate; Co2+; D-Arabinose 5-phosphate; D-Erythrose 4-phosphate; D-Fructose 1,6-bisphosphate; D-Fructose 6-phosphate; D-Galactose 6-phosphate; D-Glucosamine 6-phosphate; D-Glucose 6-phosphate; D-Mannose 6-phosphate; D-Ribose 1,5-bisphosphate; D-Ribose 5-phosphate; D-Ribulose 5-phosphate; D-Sedoheptulose 1,7-bisphosphate; D-Sedoheptulose 7-phosphate; D-Tagatose 1,6-bisphosphate; D-Tagatose 6-phosphate; D-Xylulose 5-phosphate; FDP; Fructose 1,6-bisphosphate; Fructose 1-phosphate; Fructose 2,6-bisphosphate; Fructose 6-phosphate; Glucose 1,6-bisphosphate; Glucose 1-phosphate; Glucose 6-phosphate; Glyceraldehyde 3-phosphate; Glycerate 3-phosphate; Glycerone phosphate; L-Aspartate; Mg2+; Mn2+; Phosphate; Ribose 5-phosphate; Ribulose 1,5-bisphosphate; alpha-Glycerol phosphate
   inhibitors (-): (E)-3-Cyanophosphoenolpyruvate; (E)-Phosphoenol-2-ketobutyrate; (Z)-Phosphoenol-2-ketobutyrate; 1-Hydroxycyclopropane carboxylic acid; 2,3-Bisphosphoglycerate; 2-Oxoglutarate; 2-Phospho-D-glycerate; 2-Phosphoglycolate; 3'-Isopropyl-3,5-diiodo-L-thyronine; 3,3'5-Triiodothyropropionic acid; AMP; Alanine; Ba2+; Ca2+; Chloroquine; Citrate; CrATP; Cu2+; D-Phospholactate; Diphosphate; Fructose 1,6-bisphosphate; GTP; Glutamate; Glycerate 3-phosphate; Hycanthone; Isocitrate; L-Alanine; L-Glutamate; L-Phenylalanine; L-Phospholactate; L-Thyroxine; Malate; Maleate; Mg2+; NaCl; Ni2+; Oxalate; Phenethylbiguanide; Phenylalanine; Phosphate; Potassium sulfate; Quercetin; Rutin; Triiodothyronine; Tromethamine; Zn2+
   cofactors: Co2+; Fructose 1,6-bisphosphate; Glucose 6-phosphate; K+; Mg2+; Mn2+; NH4+
21. Pyruvate + ATP + Phosphate <-> Phosphoenolpyruvate + Diphosphate + AMP
   pyruvate, phosphate dikinase (EC 2.7.9.1): Arabidopsis thaliana PPDK (O23404); Clostridium symbiosum ppdK (P22983); Entamoeba histolytica PPDK (P37213); Flaveria bidentis Q39735; Flaveria brownii PPDK (Q39734); Miscanthus x giganteus C4ppdk1 (Q7XJK1); Saccharum hybrid; Triticum aestivum Q7XYB5; Zea mays PPDK1 (P11155)
   activators (+): K+; Mg2+; NH4+
   cofactors: Mg2+; NH4+
22. Phosphate + D-Fructose 6-phosphate <-> H2O + Acetyl phosphate + D-Erythrose 4-phosphate
   fructose-6-phosphate phosphoketolase (EC 4.1.2.22): Lactobacillus plantarum lp_3551 (Q88S87)
   activators (+): Calcium thiamin pyrophosphate; Magnesium thiamin pyrophosphate; Manganese thiamin pyrophosphate
23. D-Glyceraldehyde 3-phosphate + D-Fructose 6-phosphate <-> D-Xylulose 5-phosphate + D-Erythrose 4-phosphate
   transketolase (EC 2.2.1.1): Escherichia coli tktA (P27302)
24. D-Glyceraldehyde 3-phosphate <-> Glycerone phosphate
   triose-phosphate isomerase (EC 5.3.1.1): Clostridium perfringens tpiA (Q8XKU1); Deinococcus radiodurans tpiA (Q9RUP5); Entamoeba histolytica TPI (O02611); Equus caballus; Escherichia coli tpiA (P0A858); Gallus gallus TPI1 (P00940); Gemmata obscuriglobus A0A0M3KL18; Helicobacter pylori tpiA (P56076); Homo sapiens TPI1 (P60174); Mus musculus Tpi1 (P17751); Nostoc punctiforme tpiA (B2JA20); Oryctolagus cuniculus TPI1 (P00939); Oryza sativa TPI (P48494); Plasmodium falciparum TPI (Q07412); Rattus norvegicus Tpi1 (P48500); Saccharomyces cerevisiae TPI1 (P00942); Streptomyces coelicolor tpiA (Q9Z520); Sulfolobus solfataricus tpiA (Q97VM8); Trypanosoma P04789, P52270; Trypanosoma brucei brucei P04789; Trypanosoma cruzi P52270; Ustilago maydis UMAG_03299 (A0A0D1DYK6)
   activators (+): Mg2+
   inhibitors (-): 2-Phosphoglycolate; ADP; AMP; ATP; Arsenate; Glycerate 3-phosphate; Phosphoenolpyruvate; Phosphoglycolohydroxamate; sn-Glycerol 3-phosphate
25. D-Glyceraldehyde 3-phosphate + Phosphate + NAD+ <-> NADH + H+ + 3-Phospho-D-glyceroyl phosphate
   glyceraldehyde-3-phosphate dehydrogenase (phosphorylating) (EC 1.2.1.12): Entamoeba histolytica EHI_008200;EHI_167320;EHI_187020 (C4LVR9); Geobacillus stearothermophilus gap (P00362); Homo sapiens GAPDH (P04406); Jaculus orientalis P80534; Lactococcus lactis subsp. cremoris; Lactococcus lactis subsp. lactis; Mus musculus Gapdh (P16858); Oncorhynchus mykiss gapdh (O42259); Oryctolagus cuniculus GAPDH (P46406); Oryza sativa GAPC1 (Q0J8A4); Plasmodium falciparum; Rattus norvegicus Gapdh (P04797); Saccharomyces cerevisiae TDH2 (P00358), TDH3 (P00359), TDH1 (P00360); Spinacia oleracea; Streptococcus mutans gapC (Q8DVV3); Streptomyces arenae; Ustilago maydis GAPD (P09317); Zymomonas mobilis gap (P09316)
   glyceraldehyde-3-phosphate dehydrogenase (NAD(P)+) (phosphorylating) (EC 1.2.1.59): Bacillus subtilis gapB (O34425); Methanothermus fervidus gap (P10618); Synechocystis sp.
   glyceraldehyde-3-phosphate dehydrogenase (NADP+) (phosphorylating) (EC 1.2.1.13): Spinacia oleracea GAPB (P12860), GAPA (P19866)
   activators (+): Mg2+
   inhibitors (-): ADP; ADPribose; AMP; ATP; Phosphocreatine
26. D-Ribulose 5-phosphate <-> D-Xylulose 5-phosphate
   ribulose-phosphate 3-epimerase (EC 5.1.3.1): Escherichia coli alsE (P32719); Oryza sativa Os09g0505700 (Q9SE42); Solanum tuberosum Q43843; Spinacia oleracea RPE (Q43157); Streptococcus pyogenes rpe (Q9A1H8)
   cofactors: Co2+; Mn2+; Zn2+
27. ATP + D-Ribulose 5-phosphate <-> ADP + D-Ribulose 1,5-bisphosphate
   phosphoribulokinase (EC 2.7.1.19): Spinacia oleracea P07591, P09559, P09856
   activators (+): 1,4-Dithiothreitol; Thioredoxin f; Thioredoxin m
   cofactors: Mg2+
28. H+ + NADPH + 3-Phospho-D-glyceroyl phosphate <-> D-Glyceraldehyde 3-phosphate + Phosphate + NADP+
   glyceraldehyde-3-phosphate dehydrogenase (NAD(P)+) (phosphorylating) (EC 1.2.1.59): Bacillus subtilis gapB (O34425); Methanothermus fervidus
   glyceraldehyde-3-phosphate dehydrogenase (phosphorylating) (EC 1.2.1.12): Geobacillus stearothermophilus gap (P00362)
   glyceraldehyde-3-phosphate dehydrogenase (NADP+) (phosphorylating) (EC 1.2.1.13): Spinacia oleracea GAPB (P12860), GAPA (P19866); Sulfolobus solfataricus gap (P39460)
   activators (+): ATP
29. H2O + CO2 + D-Ribulose 1,5-bisphosphate <-> 2 3-Phospho-D-glycerate
   ribulose-bisphosphate carboxylase (EC 4.1.1.39): Amaranthus hybridus; Aphanizomenon flos-aquae; Aphanocapsa alpicola; Bradyrhizobium diazoefficiens cbbS (Q9ZI33), cbbL (Q9ZI34); Echinochloa crus-galli; Euglena gracilis rbcL (P00878), RBCS (P16881); Glycine max; Helianthus maximus; Medicago sativa; Nicotiana tabacum rbcL (P00876), RBCS (P69249); Panicum milioides; Petroselinum crispum; Plectonema boryanum; Polypodium aureum; Portulaca oleracea; Rhodobacter sphaeroides cbbL (P27997), cbbS (P27998); Rhodospirillum rubrum; Setaria italica; Solanum lycopersicum; Sorghum bicolor; Spinacia oleracea; Synechococcus elongatus cbbS (Q31NB2), cbbL (Q31NB3), raf1 (Q31Q05); Synechococcus sp. cbbL (P00880), cbbS (P04716); Synechocystis sp. cbbL (P54205), cbbS (P54206); Xanthobacter flavus cbbL (P23011), cbbS (P23012); Zea mays rbcL (P00874), RBCS (P05348)
   inhibitors (-): O2; Phosphate
   cofactors: Mg2+; Mn2+
30. ATP + 3-Phospho-D-glycerate <-> ADP + 3-Phospho-D-glyceroyl phosphate
   phosphoglycerate kinase (EC 2.7.2.3): Abramis brama; Acidovorax facilis; Beta vulgaris; Bos taurus PGK1 (Q3T0P6); Columba livia; Dromaius novae-hollandiae; Entamoeba histolytica EHI_188180 (C4M192); Equus caballus PGK1 (P00559); Escherichia coli pgk (P0A799); Gallus gallus PGK (P51903); Homo sapiens PGK1 (P00558); Lutjanus campechanus; Macropus fuliginosus; Macropus giganteus; Methanothermus fervidus pgk (P20971); Mus musculus Pgk2 (P09041), Pgk1 (P09411); Nitrosolobus multiformis; Nitrosolobus sp.; Nitrosospira sp. cbbK (Q4JDH2), Q4JDH3; Nitrosovibrio sp. cbbK (Q4JDG9), cbbK (Q4JDH0), cbbK (Q4JDH1); Oncorhynchus mykiss; Oryctolagus cuniculus; Ovis aries; Plasmodium falciparum; Pseudocheirus peregrinus; Pyrococcus woesei pgk (P61884); Rattus norvegicus Pgk1 (P16617); Saccharomyces cerevisiae PGK1 (P00560); Salmo trutta; Spinacia oleracea P29409; Sulfolobus solfataricus pgk (P50317); Sus scrofa PGK1 (Q7SIB7); Thermotoga maritima pgk/tpi (P36204); Thylogale billardieri; Trichosurus vulpecula; Turbatrix aceti; Vombatus ursinus; Zymomonas mobilis pgk (P09404)
   phosphoglycerate kinase (GTP) (EC 2.7.2.10): Entamoeba histolytica
   activators (+): Mg2+; Phosphate; Sulfate
   inhibitors (-): 2,3-Bisphosphoglycerate; 2-(p-Sulphophenylazo)-1,8-dihydroxy-3,6,-naphthalene disulphonic acid; AMP; Adenosine; Chloroquine; Hexametaphosphate; Hydroxyethylidene bisphosphonic acid; Iodoacetic acid; Mg2+; Phenylglyoxal; Phosphate; Sulfate
   cofactors: Mg2+

Pathway: Carbon fixation in photosynthetic organisms (SABIO-RK).
Class: Energy Metabolism